Medicinal plants as a potential resource for the discovery of novel structures towards cancer drug resistance treatment
Medicinal plants as a potential resource for the discovery of novel structures towards cancer drug resistance treatment. Minh Hien Nguyen, et al. Heliyon. 2024 Oct 30;10(20). PMC11530815, F3

The signaling pathway of apoptotic cell death

Candidate Homo sapiens genes, from OCR of the figure and alias matching: FADD, BID, BAX
